# Phellopterin
KEGG compound C17047

Properties:
Formula: C17H16O5
Exact mass: 300.0998
Mol weight: 300.30

Cross-references:
CAS: 2543-94-4
PubChem: 96023525
ChEBI: 80887
KNApSAcK: C00030987
J-GLOBAL: J13.263B
